Relations of Homo sapiens SCD5 in Comparative Toxicogenomics Database, through Pathway Commons
Pathway Commons computed the links between genes from records about chemicals. Many just mean that two genes share a chemical or a treatment in the cited papers.

SCD5 has its expression controlled by NOG [PMID 27188386]; TGFB1 [PMID 30165855].
SCD5 is affected by (-)-demecolcine [PMID 23649840]; 17beta-estradiol [PMID 30165855]; Aflatoxin B2 alpha [PMID 30157460]; Copper [PMID 20971185]; GW 4064 [PMID 30611723]; GW 7647 [PMID 30611723]; Ganoderic acid A [PMID 29852127]; N(alpha)-methyl-L-tryptophan [PMID 31054353]; Selenium [PMID 19244175]; Vincristine [PMID 23649840]; Vitamin E [PMID 19244175]; all-trans-retinoic acid [PMID 21934132, 23724009]; aristolochic acid A [PMID 33212167]; arsenite(3-) [PMID 23974009]; benzo[a]pyrene [PMID 27901495]; benzo[a]pyrene diol epoxide I [PMID 19150397]; bis(2-ethylhexyl) phthalate [PMID 31163220]; calcitriol [PMID 16002434]; cisplatin [PMID 27392435]; diazinon [PMID 22964155]; disodium selenite [PMID 18175754]; dorsomorphin [PMID 27188386]; farnesol [PMID 30611723]; formaldehyde [PMID 23649840]; glycidyl methacrylate [PMID 36641056].
SCD5 is affected by irinotecan [PMID 18927307]; ivermectin [PMID 32959892]; methylmercury chloride [PMID 23179753]; nickel atom [PMID 24768652, 25583101]; oleic acid [PMID 30611723]; paraoxon [PMID 24413757]; silicon dioxide [PMID 25895662]; sunitinib [PMID 31533062]; trichostatin A [PMID 24935251, 26272509, 27188386, 28542535]; valproic acid [PMID 23179753, 24935251, 25979313, 27188386, 28001369, 29154799]; zoledronic acid [PMID 24714768].